MNXR183757: protein-N(pi)-phosphohistidine--D-mannose phosphotransferase

Reaction: beta-D-mannose 6-phosphate [side 1] + Protein-Histidines [side 1] = 3 H(+) [side 1] + N(pros)-phospho-L-histidine residue [side 1] + beta-D-mannose [side 2]
Mass and charge balanced. Transport between compartments.
Compounds:
- beta-D-mannose 6-phosphate (MNXM1103551; chebi:49728), C6H13O9P, charge 0, SMILES O=P(O)(O)OC[C@H]1O[C@@H](O)[C@@H](O)[C@@H](O)[C@@H]1O
- Protein-Histidines (MNXM680853; seedM:cpd27934), C6H8N3O*2, charge 1, SMILES [*][NH2+][C@@H](CC1=CNC=N1)C([*])=O
- H(+) (MNXM1; mnx:PROTON), H, charge 1, SMILES [H+]
- N(pros)-phospho-L-histidine residue (MNXM726468; chebi:64837), C6H6N3O4P*2, charge -2, SMILES [*]N[C@@H](CC1=CN=CN1P(=O)([O-])[O-])C([*])=O
- beta-D-mannose (MNXM731842; chebi:28563), C6H12O6, charge 0, SMILES OC[C@H]1O[C@@H](O)[C@@H](O)[C@@H](O)[C@@H]1O
EC numbers: 2.7.1.191 (protein-N(pi)-phosphohistidine--D-mannose phosphotransferase)

The same reaction in each source database:
- ModelSEED rxn40943: beta-D-Mannose [outside] + PTSH-PHOSPHORYLATED [inside] = Protein-Histidines [inside] + beta-D-mannopyranose 6-phosphate [inside]
